# BCR Signaling Pathway (SMP0069871, PW070885)

Organism: Homo sapiens
Category: Protein Pathway / Immunological; Gene Regulatory; Kinase Signaling; Cellular Response

## Description
The BCR signalling pathway is a pathway that plays a vital role in the development and all other functions of B-cells, which means it is vital for the immune response. The BCR, also known as the B-cell receptor, is usually found on the outer membrane of B-cells. B-cells grab antigens from immune synapses, through a number of processes including cell spreading and receptor transport. After these have been performed, endocytosis and antigen-presentation occur. B-cells manipulate the dynamic of BCR-antigen bonds. They group and spread the antigen, increasing the relation with BCR, which creates sensitivity. The two main functions of the BCR pathway is to signal transduction, and the second is to prepare the antigen for processing by the helper T cells. Any defects in this pathway may lead to the patient being immunodeficient, or having B-cell malignancy.

## Proteins
Nuclear factor of activated T-cells, cytoplasmic 4 (NFATC4, Q14934); Nuclear factor of activated T-cells, cytoplasmic 3 (NFATC3, Q12968); Tyrosine-protein kinase BTK (BTK, Q06187); Protein kinase C alpha type (PRKCA, P17252); Serine/threonine-protein phosphatase 2B catalytic subunit alpha isoform (PPP3CA, Q08209); B-cell receptor; Calmodulin-1 (CALM1, P0DP23); Calmodulin-2 (CALM2, P0DP24); Calmodulin-3 (CALM3, P0DP25); Proto-oncogene vav (VAV1, P15498); Ras-related C3 botulinum toxin substrate 1 (RAC1, P63000); Tyrosine-protein kinase SYK (SYK, P43405); Growth factor receptor-bound protein 2 (GRB2, P62993); Proto-oncogene c-Fos (FOS, P01100); 1-phosphatidylinositol 4,5-bisphosphate phosphodiesterase gamma-1 (PLCG1, P19174); GTPase HRas (HRAS, P01112); Son of sevenless homolog 1 (SOS1, Q07889); B-cell linker protein (BLNK, Q8WV28); Protein kinase C beta type (PRKCB, P05771); ETS domain-containing protein Elk-1 (ELK1, P19419); Dual specificity mitogen-activated protein kinase kinase 1 (MAP2K1, Q02750); Mitogen-activated protein kinase kinase kinase 1 (MAP3K1, Q13233); Mitogen-activated protein kinase 3 (MAPK3, P27361); Tyrosine-protein kinase Lyn (LYN, P07948); Calcium release-activated calcium channel protein 1 (ORAI1, Q96D31); SHC-transforming protein 1 (SHC1, P29353); B-cell antigen receptor complex-associated protein beta chain (CD79B, P40259); B-cell antigen receptor complex-associated protein alpha chain (CD79A, P11912); RAF proto-oncogene serine/threonine-protein kinase (RAF1, P04049); Nuclear factor of activated T-cells, cytoplasmic 2 (NFATC2, Q13469); Nuclear factor of activated T-cells, cytoplasmic 1 (NFATC1, O95644); Mitogen-activated protein kinase 8 (MAPK8, P45983); Transcription factor AP-1 (JUN, P05412); Serine/threonine-protein phosphatase 2B catalytic subunit beta isoform (PPP3CB, P16298); Serine/threonine-protein phosphatase 2B catalytic subunit gamma isoform (PPP3CC, P48454)

## Metabolites
Calcium; Diacylglycerol; Inositol 1,4,5-trisphosphate; Phosphate; Phosphatidylinositol 4,5-bisphosphate; Water

## Reactions
1. Transport: Calcium [Extracellular Space] => Calcium [Cytoplasm]; transporter: Calcium release-activated calcium channel protein 1 (ORAI1)
2. Nuclear factor of activated T-cells (Homo sapiens)_Phosphate (NFATC4, NFATC1, NFATC3, NFATC2) => Nuclear factor of activated T-cells (NFATC4, NFATC1, NFATC3, NFATC2) + Phosphate; in Cytoplasm
3. Water + 1-phosphatidylinositol 4,5-bisphosphate phosphodiesterase gamma-1 (PLCG1) => Phosphatidylinositol 4,5-bisphosphate; in Cytoplasm
4. Phosphatidylinositol 4,5-bisphosphate => Inositol 1,4,5-trisphosphate; in Cytoplasm
5. Phosphatidylinositol 4,5-bisphosphate => Diacylglycerol; in Cytoplasm

## Regulation
[B-cell antigen receptor complex-associated protein:B-cell receptor:Phosphate] activates (+) Tyrosine-protein kinase Lyn (LYN)
Tyrosine-protein kinase Lyn (LYN) activates (+) Tyrosine-protein kinase SYK (SYK) with Phosphate
Tyrosine-protein kinase Lyn (LYN) activates (+) B-cell linker protein (BLNK) with Phosphate
Tyrosine-protein kinase SYK (SYK) with Phosphate activates (+) B-cell linker protein (BLNK) with Phosphate
Tyrosine-protein kinase SYK (SYK) with Phosphate activates (+) Proto-oncogene vav (VAV1) with Phosphate
SHC-transforming protein 1 (SHC1) with phosphorylation activates (+) GRB2/SOS complex (GRB2, SOS1)
Tyrosine-protein kinase SYK (SYK) with Phosphate activates (+) SHC-transforming protein 1 (SHC1) with phosphorylation
Tyrosine-protein kinase SYK (SYK) with Phosphate activates (+) Tyrosine-protein kinase BTK (BTK) with Phosphate
GRB2/SOS complex (GRB2, SOS1) activates (+) GTPase HRas (HRAS) with GTP
Diacylglycerol activates (+) Protein kinase C complex (PRKCB, PRKCA)
Active Dual specificity mitogen-activated protein kinase kinase 1 (MAP2K1) activates (+) Mitogen-activated protein kinase 3 (MAPK3) with Phosphate
Tyrosine-protein kinase SYK (SYK) with Phosphate activates (+) 1-phosphatidylinositol 4,5-bisphosphate phosphodiesterase gamma-1 (PLCG1) with phosphate
Calcium activates (+) Protein kinase C complex (PRKCB, PRKCA)
GTPase HRas (HRAS) with GTP activates (+) RAF proto-oncogene serine/threonine-protein kinase (RAF1) with Phosphate
Protein kinase C complex (PRKCB, PRKCA) activates (+) ETS domain-containing protein Elk-1 (ELK1)
Mitogen-activated protein kinase 3 (MAPK3) with Phosphate activates (+) FOS,JUN Complex (JUN, FOS)
RAF proto-oncogene serine/threonine-protein kinase (RAF1) with Phosphate activates (+) Active Dual specificity mitogen-activated protein kinase kinase 1 (MAP2K1)
Ras-related C3 botulinum toxin substrate 1 (RAC1) activates (+) Mitogen-activated protein kinase kinase kinase 1 (MAP3K1) without Magnesium
Proto-oncogene vav (VAV1) with Phosphate activates (+) Ras-related C3 botulinum toxin substrate 1 (RAC1)
Mitogen-activated protein kinase kinase kinase 1 (MAP3K1) without Magnesium activates (+) Mitogen-activated protein kinase 14 with Magnesium
Mitogen-activated protein kinase kinase kinase 1 (MAP3K1) without Magnesium activates (+) Mitogen-activated protein kinase 8 (MAPK8) without Magnesium
Mitogen-activated protein kinase 14 with Magnesium activates (+) FOS,JUN Complex (JUN, FOS)
Mitogen-activated protein kinase 8 (MAPK8) without Magnesium activates (+) FOS,JUN Complex (JUN, FOS)
Calcium activates (+) Calmodulin(123) (CALM2, CALM1, CALM3)
Calmodulin(123) (CALM2, CALM1, CALM3) activates (+) protein phosphatase 3 (PPP3CC, PPP3CB, PPP3CA)
protein phosphatase 3 (PPP3CC, PPP3CB, PPP3CA) activates (+) [Nuclear factor of activated T-cells:Phosphate]
GTPase HRas with GTP activates (+) GTPase HRas with GDP, Phosphate

## References
PMID 22715122, PMID 1395095, PMID 1534761, PMID 1639443, PMID 8486355, PMID 8419481, PMID 7513161, PMID 8163536, PMID 15164053, PMID 9697839, PMID 10583958, PMID 12456653, PMID 6298635, PMID 6844927, PMID 6087347, PMID 2069873, PMID 10760587